Relations of Homo sapiens EXTL2 in Comparative Toxicogenomics Database, through Pathway Commons
Pathway Commons computed the links between genes from records about chemicals. Many just mean that two genes share a chemical or a treatment in the cited papers.

EXTL2 is affected by 2-methylcholine [PMID 21179406]; CGP 52608 [PMID 28238834]; N(alpha)-methyl-L-tryptophan [PMID 31054353]; aflatoxin B1 [PMID 22100608, 27153756]; all-trans-retinoic acid [PMID 23724009]; benzo[a]pyrene diol epoxide I [PMID 20018196]; bisphenol A [PMID 33376534]; cobalt dichloride [PMID 19320972]; cyclosporin A [PMID 20106945, 25562108]; dicrotophos [PMID 28302478]; doxorubicin [PMID 29803840]; ethyl methanesulfonate [PMID 23649840]; leflunomide [PMID 28988120]; methyl methanesulfonate [PMID 23649840]; paracetamol [PMID 21420995]; quercetin [PMID 21632981]; silicon dioxide [PMID 25351596]; sunitinib [PMID 31533062]; temozolomide [PMID 31758290]; valproic acid [PMID 25979313, 29154799].
EXTL2 is in a complex with RORA.